ModelSEED biochemistry: compounds

18-hydroxy-(9S,10R)-epoxy-octadecanoate (cpd37711): formula C18H33O4, charge -1; SMILES O=C([O-])CCCCCCC[C@@H]1O[C@@H]1CCCCCCCCO; InChIKey ITTPZDMHCNGAGQ-SJORKVTESA-M; synonyms (9S,10R)-9,10-epoxy-18-hydroxystearate; 18-hydroxy-(9S,10R)-9,10-epoxystearate; 8-[(2S,3R)-3-(8-hydroxyoctyl)oxiran-2-yl]octanoate; ChEBI 137458; reaction: O2 + (9S,10R)-epoxy-octadecanoate + reduced [NADPH--hemoprotein reductase] <=> H2O + H+ + 18-hydroxy-(9S,10R)-epoxy-octadecanoate + oxidized [NADPH--hemoprotein reductase] (rxn53525)
18-hydroxy-(9R,10S)-epoxy-octadecanoate (cpd37712): formula C18H33O4, charge -1; SMILES O=C([O-])CCCCCCC[C@H]1O[C@H]1CCCCCCCCO; InChIKey ITTPZDMHCNGAGQ-DLBZAZTESA-M; synonyms (9R,10S)-18-hydroxy-9,10-epoxystearate; 18-hydroxy-(9R,10S)-9,10-epoxystearate; 8-[(2R,3S)-3-(8-hydroxyoctyl)oxiran-2-yl]octanoate; ChEBI 137459; reaction: O2 + (9R,10S)-epoxy-octadecanoate + reduced [NADPH--hemoprotein reductase] <=> H2O + H+ + 18-hydroxy-(9R,10S)-epoxy-octadecanoate + oxidized [NADPH--hemoprotein reductase] (rxn53526)
(9R,10S)-epoxy-octadecanoate (cpd37713): formula C18H33O3, charge -1; SMILES CCCCCCCC[C@@H]1O[C@@H]1CCCCCCCC(=O)[O-]; InChIKey IMYZYCNQZDBZBQ-DLBZAZTESA-M; synonyms (9R,10S)-9,10-epoxystearate; 8-[(2R,3S)-3-octyloxiran-2-yl]octanoate; ChEBI 137460; reaction: O2 + (9R,10S)-epoxy-octadecanoate + reduced [NADPH--hemoprotein reductase] <=> H2O + H+ + 18-hydroxy-(9R,10S)-epoxy-octadecanoate + oxidized [NADPH--hemoprotein reductase] (rxn53526)
18-hydroxy-9,10-epoxy-(12Z)-octadecenoate (cpd37715): formula C18H31O4, charge -1; SMILES O=C([O-])CCCCCCCC1OC1C/C=C\CCCCCO; InChIKey JGMIHDBBTJHADQ-YWEYNIOJSA-M; synonyms 18,9(10)-HEpOME(1-); 8-{3-[(2Z)-8-hydroxyoct-2-en-1-yl]oxiran-2-yl}octanoate; ChEBI 137467; reaction: O2 + 9,10-epoxy-12-cis-octadecenoate + reduced [NADPH--hemoprotein reductase] <=> H2O + H+ + 18-hydroxy-9,10-epoxy-(12Z)-octadecenoate + oxidized [NADPH--hemoprotein reductase] (rxn53528)
18-hydroxy-12,13-epoxy-(9Z)-octadecenoate (cpd37716): formula C18H31O4, charge -1; SMILES O=C([O-])CCCCCCC/C=C\CC1OC1CCCCCO; InChIKey QOUKBWWKBHWVNI-YVMONPNESA-M; synonyms (9Z)-11-[3-(5-hydroxypentyl)oxiran-2-yl]undec-9-enoate; 18,12(13)-HEpOME(1-); ChEBI 137469; reaction: O2 + Vernolic acid + reduced [NADPH--hemoprotein reductase] <=> H2O + H+ + 18-hydroxy-12,13-epoxy-(9Z)-octadecenoate + oxidized [NADPH--hemoprotein reductase] (rxn53529)
20-hydroxy-11,12-epoxy-(5Z,8Z,14Z)-eicosatrienoate (cpd37718): formula C20H31O4, charge -1; SMILES O=C([O-])CCC/C=C\C/C=C\CC1OC1C/C=C\CCCCCO; InChIKey IGTPAVNSPWMOQM-WDVHGCLESA-M; synonyms (5Z,8Z)-10-{3-[(2Z)-8-hydroxyoct-2-en-1-yl]oxiran-2-yl}deca-5,8-dienoate; 11,12-epoxy-20-hydroxy-(5Z,8Z,14Z)-eicosatrienoate; 20,11(12)-HEET(1-); 20-hydroxy-11,12-epoxy-(5Z,8Z,14Z)-icosatrienoate; ChEBI 137475; reaction: O2 + 11,12-EET + reduced [NADPH--hemoprotein reductase] <=> H2O + H+ + 20-hydroxy-11,12-epoxy-(5Z,8Z,14Z)-eicosatrienoate + oxidized [NADPH--hemoprotein reductase] (rxn53531)
20-hydroxy-14,15-epoxy-(5Z,8Z,11Z)-eicosatrienoate (cpd37719): formula C20H31O4, charge -1; SMILES O=C([O-])CCC/C=C\C/C=C\C/C=C\CC1OC1CCCCCO; InChIKey BLHHGTASRFNKLG-TVQVUPQZSA-M; synonyms (5Z,8Z,11Z)-13-[3-(5-hydroxypentyl)oxiran-2-yl]trideca-5,8,11-trienoate; 14,15-epoxy-20-hydroxy-(5Z,8Z,11Z)-eicosatrienoate; 20,14(15)-HEET(1-); 20-hydroxy-14,15-epoxy-(5Z,8Z,11Z)-icosatrienoate; ChEBI 137476; reaction: O2 + 14,15-EET + reduced [NADPH--hemoprotein reductase] <=> H2O + H+ + 20-hydroxy-14,15-epoxy-(5Z,8Z,11Z)-eicosatrienoate + oxidized [NADPH--hemoprotein reductase] (rxn53532)
7-oxoresolvin D2 (cpd37720): formula C22H29O5, charge -1; SMILES CC/C=C\C[C@H](O)[C@H](O)/C=C/C=C/C=C\C=C\C(=O)C/C=C\CCC(=O)[O-]; InChIKey FFBDGMOHDOFVHM-JXVZLQIESA-M; synonyms (16R,17S)-dihydroxy-7-oxo-(4Z,8E,10Z,12E,14E,19Z)-docosahexaenoate; (4Z,8E,10Z,12E,14E,16R,17S,19Z)-16,17-dihydroxy-7-oxodocosa-4,8,10,12,14,19-hexaenoate; (4Z,8E,10Z,12E,14E,16R,17S,19Z)-16,17-dihydroxy-7-oxodocosahexaenoate; 7-dehydro-resolvin D2; 7-oxo-RvD2(1-); MetaCyc CPD-24266; ChEBI 137497; reaction: NAD + Resolvin D2 <=> NADH + H+ + 7-oxoresolvin D2 (rxn53533)
16-oxoresolvin D2 (cpd37721): formula C22H29O5, charge -1; SMILES CC/C=C\C[C@H](O)C(=O)/C=C/C=C/C=C\C=C\[C@@H](O)C/C=C\CCC(=O)[O-]; InChIKey CTWAHHIYDLSAPS-UHJGEWICSA-M; synonyms (4Z,7S,8E,10Z,12E,14E,17S,19Z)-7,17-dihydroxy-16-oxodocosa-4,8,10,12,14,19-hexaenoate; (4Z,7S,8E,10Z,12E,14E,17S,19Z)-7,17-dihydroxy-16-oxodocosahexaenoate; (7S,17S)-dihydroxy-16-oxo-(4Z,8E,10Z,12E,14E,19Z)-docosahexaenoate; 16-dehydro-resolvin D2; 16-oxo-RvD2(1-); MetaCyc CPD-24267; ChEBI 137498; reaction: NAD + Resolvin D2 <=> NADH + H+ + 16-oxoresolvin D2 (rxn53534)
(-)-spiroviolene (cpd37723): formula C20H32, charge 0; SMILES C[C@@H]1CC[C@H](C)[C@@]12CC[C@@H]1C2=C[C@@]2(C)CCC(C)(C)[C@@H]12; InChIKey RCIADIYJKCSKCC-YNGBHSAQSA-N; synonyms (1s,2R,3a'S,3b'R,5S,6a'R)-2,4',4',5,6a'-pentamethyl-2',3',3a',3b',4',5',6',6a'-octahydrospiro[cyclopentane-1,1'-cyclopenta[a]pentalene]; ChEBI 137523; reaction: Geranylgeranyl diphosphate => PPi + (-)-spiroviolene (rxn53538)
CDP-D-ribulose (cpd37724): formula C14H21N3O15P2, charge -2; SMILES N=c1ccn([C@@H]2O[C@H](COP(=O)([O-])OP(=O)([O-])OC[C@@H](O)[C@@H](O)C(=O)CO)[C@@H](O)[C@H]2O)c(=O)[nH]1; InChIKey CPZOFDVOYWJRNZ-RXSOLEHHSA-L; ChEBI 137524; reaction: CTP + H+ + D-Ribulose5-phosphate <=> PPi + CDP-D-ribulose (rxn53537)
CDP-D-ribose (cpd37725): formula C14H21N3O15P2, charge -2; SMILES N=c1ccn([C@@H]2O[C@H](COP(=O)([O-])OP(=O)([O-])OC[C@@H](O)[C@@H](O)[C@@H](O)C=O)[C@@H](O)[C@H]2O)c(=O)[nH]1; InChIKey FCHBMOTWOURDNP-HRENORGGSA-L; ChEBI 137525; reaction: CTP + H+ + ribose-5-phosphate <=> PPi + CDP-D-ribose (rxn53586)
N-acetyl-beta-D-glucosaminyl-(1->4)-alpha-D-mannosyl-L-threonine residue (cpd37726): formula C18H31N2O12R2, charge 1; SMILES *[NH2+][C@H](C(*)=O)[C@@H](C)O[C@H]1O[C@H](CO)[C@@H](O[C@@H]2O[C@H](CO)[C@@H](O)[C@H](O)[C@H]2NC(C)=O)[C@H](O)[C@@H]1O; synonyms O2-[N-acetyl-beta-D-glucosaminyl-(1->4)-alpha-D-mannosy]-L-threonyl-[protein]; MetaCyc Protein-GlcNAc-alpha-D-mannosyl-L-Thr; ChEBI 137540
(5S,15S)-dihydroperoxy-(6E,8Z,11Z,13E)-eicosatetraenoate (cpd37728): formula C20H31O6, charge -1; SMILES CCCCC[C@@H](/C=C/C=C\C/C=C\C=C\[C@H](CCCC(=O)[O-])OO)OO; InChIKey PCIOUQYHTPPZEM-BVHTXILBSA-M; synonyms (5S,15S)-diHPETE(1-); (5S,6E,8Z,11Z,13E,15S)-5,15-bis(hydroperoxy)icosa-6,8,11,13-tetraenoate; (5S,6E,8Z,11Z,13E,15S)-5,15-bis(hydroperoxy)icosatetraenoate; 5(S),15(S)-diHPETE(1-); ChEBI 137543; reaction: O2 + 5(S)-HPETE => (5S,15S)-dihydroperoxy-(6E,8Z,11Z,13E)-eicosatetraenoate (rxn53540)
(5S)-hydroxy-(15S)-hydroperoxy-(6E,8Z,11Z,13E)-eicosatetraenoate (cpd37729): formula C20H31O5, charge -1; SMILES CCCCC[C@@H](/C=C/C=C\C/C=C\C=C\[C@@H](O)CCCC(=O)[O-])OO; InChIKey WILWDBJHNLQDON-WZXFMMTGSA-M; synonyms (5S,6E,8Z,11Z,13E,15S)-15-hydroperoxy-5-hydroxyicosa-6,8,11,13-tetraenoate; (5S,6E,8Z,11Z,13E,15S)-15-hydroperoxy-5-hydroxyicosatetraenoate; 5(S)-H-15(S)-HPETE(1); ChEBI 137546; reaction: O2 + 5-HETE => (5S)-hydroxy-(15S)-hydroperoxy-(6E,8Z,11Z,13E)-eicosatetraenoate (rxn53542)
(5S,6R)-dihydroxy-(15S)-hydroperoxy-(7E,9E,11Z,13E)-eicosatetraenoate (cpd37730): formula C20H31O6, charge -1; SMILES CCCCC[C@@H](/C=C/C=C\C=C\C=C\[C@@H](O)[C@@H](O)CCCC(=O)[O-])OO; InChIKey ZTTPPKHGJLLMDB-SSQFXEBMSA-M; synonyms (5S,6R,7E,9E,11Z,13E,15S)-15-hydroperoxy-5,6-dihydroxyicosa-7,9,11,13-tetraenoate; (5S,6R,7E,9E,11Z,13E,15S)-15-hydroperoxy-5,6-dihydroxyicosatetraenoate; ChEBI 137547; reaction: O2 + (5S,6R)-dihydroxy-(7E,9E,11Z,14Z)-eicosatetraenoate => (5S,6R)-dihydroxy-(15S)-hydroperoxy-(7E,9E,11Z,13E)-eicosatetraenoate (rxn53541)
pyridinestrone carboxylate (cpd37731): formula C18H20NO3, charge -1; SMILES C[C@]12CC[C@@H]3c4ccc(C(=O)[O-])nc4CC[C@H]3[C@@H]1CCC2=O; InChIKey SSCPJWFEGZXWAB-IMEWIIRVSA-M; synonyms (4bS,6aS,9aS,9bR)-6a-methyl-7-oxo-5,6,6a,7,8,9,9a,9b,10,11-decahydro-4bH-indeno[5,4-f]quinoline-2-carboxylate; pyridinestrone acid anion; pyridinestrone acid(1-); ChEBI 137549; reaction: NH3 + (2Z,10Z)-3-hydroxy-5,17-dioxo-4,5-secoestra-2,10-diene-3-oate => 2 H2O + H+ + pyridinestrone carboxylate (rxn53543)
2-[(11R)-hydroxy-(5Z,8Z,12E,14Z)-eicosatetraenoyl]-sn-glycero-3-phosphoethanolamine (cpd37733): formula C25H44NO8P, charge 0; SMILES CCCCC/C=C\C=C\[C@H](O)C/C=C\C/C=C\CCCC(=O)O[C@H](CO)COP(=O)([O-])OCC[NH3+]; InChIKey YYNINOSNLIMLAJ-XQSHPIDZSA-N; synonyms 2-(11R)-HETE-LPE zwitterion; 2-azaniumylethyl (2R)-3-hydroxy-2-{[(5Z,8Z,11R,12E,14Z)-11-hydroxyicosa-5,8,12,14-tetraenoyl]oxy}propyl phosphate; ChEBI 137580; reaction: O2 + 2 H+ + Donor-H2 + 2-(5Z,8Z,11Z,14Z)-eicosatetraenoyl-sn-glycero-3-phosphoethanolamine <=> H2O + Sulfur-Acceptors + 2-[(11R)-hydroxy-(5Z,8Z,12E,14Z)-eicosatetraenoyl]-sn-glycero-3-phosphoethanolamine (rxn53544)
2-hydroxy-7,8-dihydropteroate (cpd37739): formula C14H13N6O4, charge -1; SMILES Nc1nc2c(c(=O)[nH]1)N=C(CNc1ccc(C(=O)[O-])c(O)c1)CN2; InChIKey GIQHIMWSWCCNJG-UHFFFAOYSA-M; synonyms 4-{[(2-amino-4-oxo-1,4,7,8-tetrahydropteridin-6-yl)methyl]amino}-2-hydroxybenzoate; H2PtePAS; ChEBI 137600; reaction: 4-Aminosalicylate + 2-Amino-4-hydroxy-6-hydroxymethyl-7-8-dihydropteridinediphosphate => PPi + 2-hydroxy-7,8-dihydropteroate (rxn53554)
a 1,2-diacyl-3-O-[beta-D-glucopyranosyl-(1->6)-beta-D-galactopyranosyl]-sn-glycerol (cpd37742): formula C17H26O15R2, charge 0; SMILES *C(=O)OC[C@H](CO[C@@H]1O[C@H](CO[C@@H]2O[C@H](CO)[C@@H](O)[C@H](O)[C@H]2O)[C@H](O)[C@H](O)[C@H]1O)OC(*)=O; synonyms 1,2-di-O-acyl-3-O-[beta-D-glucopyranosyl-(1->6)-beta-D-galactopyranosyl]-sn-glycerol; 3-O-[beta-D-Glcp-(1->6)-beta-D-Galp]-1,2-di-O-acyl-sn-glycerol; 3-O-[beta-D-glucopyranosyl-(1->6)-beta-D-galactopyranosyl]-1,2-di-O-acyl-sn-glycerol; 3-O-[beta-D-glucosyl-(1->6)-beta-D-galactosyl]-1,2-di-O-acyl-sn-glycerol; 3-[beta-D-Glc-(1->6)-beta-D-Gal]-1,2-diacyl-sn-glycerol; 3-[beta-D-Glcp-(1->6)-beta-D-Galp]-1,2-diacyl-sn-glycerol; 3-[beta-D-glucosyl-(1->6)-beta-D-galactosyl]-1,2-diacyl-sn-glycerol; ChEBI 137667; reaction: UDP-glucose + a 1,2-diacyl-3-O-(beta-D-galactosyl)-sn-glycerol <=> UDP + H+ + a 1,2-diacyl-3-O-[beta-D-glucopyranosyl-(1->6)-beta-D-galactopyranosyl]-sn-glycerol (rxn53559)
benzothialdehyde (cpd37744): formula C7H6S, charge 0; SMILES S=Cc1ccccc1; InChIKey ACOOSTZBTYEGER-UHFFFAOYSA-N; synonyms PhCHS; benzenecarbothialdehyde; ChEBI 137675; reaction: O2 + (mercaptomethyl)benzene <=> H2O2 + benzothialdehyde (rxn53568)
(24S)-hydroxycholestanol (cpd37745): formula C27H48O2, charge 0; SMILES CC(C)[C@@H](O)CC[C@@H](C)[C@H]1CC[C@H]2[C@@H]3CC[C@H]4C[C@@H](O)CC[C@]4(C)[C@H]3CC[C@]12C; InChIKey DGZVTDWQDGXMNS-WWWAIJEQSA-N; synonyms (24S)-5alpha-cholestan-3beta,24-diol; (3beta,5alpha,24S)-cholestane-3,24-diol; 5alpha-cholestan-3beta,24S-diol; ChEBI 137687; reaction: O2 + cholestanol + reduced [NADPH--hemoprotein reductase] <=> H2O + H+ + (24S)-hydroxycholestanol + oxidized [NADPH--hemoprotein reductase] (rxn53572)
(25R)-26-hydroxycholestanol (cpd37746): formula C27H48O2, charge 0; SMILES C[C@@H](CO)CCC[C@@H](C)[C@H]1CC[C@H]2[C@@H]3CC[C@H]4C[C@@H](O)CC[C@]4(C)[C@H]3CC[C@]12C; InChIKey DKISDYAXCJJSLZ-VCDYLVHKSA-N; synonyms (25R)-5alpha-cholestan-3beta,26-diol; (3beta,5alpha,25R)-cholestane-3,26-diol; ChEBI 137688; reaction: O2 + 2 H+ + 2 Reduced adrenodoxin + cholestanol <=> H2O + 2 Oxidized adrenodoxin + (25R)-26-hydroxycholestanol (rxn53573)
5-formyl dCMP residue (cpd37748): formula C10H11N3O7PR2, charge -1; SMILES *O[C@H]1C[C@H](n2cc(C=O)c(N)nc2=O)O[C@@H]1COP(*)(=O)[O-]; synonyms 5-formylcytosine 5'-phosphate(1-) residue; 5fC residue; ChEBI 137731
5-carboxyl dCMP residue (cpd37749): formula C10H10N3O8PR2, charge -2; SMILES *O[C@H]1C[C@H](n2cc(C(=O)[O-])c(N)nc2=O)O[C@@H]1COP(*)(=O)[O-]; synonyms 5-carboxycytosine 5'monophosphate(2-) residue; 5caC residue; ChEBI 137732